Organism: Acinetobacter baylyi (strain ATCC 33305 / BD413 / ADP1)

Member: Elongation factor P, gene efp (ACIAD2206), UniProt Q6FAA9
  Location: Cytoplasm
  Function: Involved in peptide bond synthesis. Alleviates ribosome stalling that occurs when 3 or more consecutive Pro residues or the sequence PPG is present in a protein, possibly by augmenting the peptidyl transferase activity of the ribosome. Modification of Lys-37 is required for alleviation.
  Evidence for the pathway: by sequence model

Pathway: polypeptide chain elongation (protein biosynthesis) in Acinetobacter baylyi (strain ATCC 33305 / BD413 / ADP1).
